Reaction: Polymannuronate = Alginate
Not balanced or not checked.
Compounds:
- Polymannuronate (MNXM740187; seedM:cpd12070)
- Alginate (MNXM90943; seedM:cpd11949)

The same reaction in each source database:
- ModelSEED: Polymannuronate = Alginate

Names: Poly(beta-D-mannuronate) C5-epimerase

Source identifiers: ModelSEED rxn39918
MetaNetX MNXR183248
